Myo5a (MGI:MGI:105976)
Organism: Mus musculus
Type: Gene Ontology causal activity model

Annotated activities:
- Myo5a has actin binding [direct assay: PMID 16137617]
- Myo5a has calcium ion binding [direct assay: PMID 15007063]
- Myo5a has calmodulin binding [direct assay: PMID 25260918]
- Myo5a has cytoskeletal motor activity [direct assay: PMID 11706052]
- Myo5a has microfilament motor activity [direct assay: PMID 11706052]
- Myo5a acts causally upstream of or within pigmentation [mutant phenotype: PMID 3422417]
- Myo5a acts causally upstream of or within chemical synaptic transmission [mutant phenotype: PMID 15316067]
- Myo5a acts causally upstream of or within hair follicle maturation [mutant phenotype: PMID 25340873]
- Myo5a acts causally upstream of or within obsolete regulation of inositol 1,4,5-trisphosphate-sensitive calcium-release channel activity [mutant phenotype: PMID 11086997]
- Myo5a acts causally upstream of or within locomotion involved in locomotory behavior [mutant phenotype: PMID 10749990]
- Myo5a acts causally upstream of or within insulin secretion [mutant phenotype: PMID 15788565]
- Myo5a acts causally upstream of or within pigmentation (occurs in epidermis) [mutant phenotype: PMID 24721909]
- Myo5a acts causally upstream of or within secretory granule localization [mutant phenotype: PMID 15788565]
- Myo5a acts causally upstream of or within vesicle transport along actin filament [author statement supported by traceable reference: PMID 11706052]
- Myo5a acts causally upstream of or within neuromuscular process controlling balance [mutant phenotype: MGI:MGI:61192]
- Myo5a acts causally upstream of or within melanosome localization [mutant phenotype: PMID 14730011]
- Myo5a acts causally upstream of or within melanosome transport [mutant phenotype: PMID 11266473]
- Myo5a acts causally upstream of or within visual perception [mutant phenotype: PMID 15316067]
- Myo5a acts causally upstream of or within endoplasmic reticulum localization [mutant phenotype: PMID 8899740]
- Myo5a acts causally upstream of or within melanocyte differentiation [mutant phenotype: PMID 7828830]
- Myo5a acts causally upstream of or within melanin metabolic process [mutant phenotype: PMID 9548375]
- Myo5a acts causally upstream of or within synapse organization [mutant phenotype: PMID 15316067]
- Myo5a acts causally upstream of or within exocytosis [mutant phenotype: PMID 15788565]
- Myo5a acts causally upstream of or within anagen (occurs in hair) [mutant phenotype: PMID 15550542]
- Myo5a acts causally upstream of or within developmental pigmentation [mutant phenotype: PMID 15550542]
- Myo5a acts causally upstream of or within melanin biosynthetic process [mutant phenotype: PMID 7665913]
- Myo5a acts causally upstream of or within myelination [mutant phenotype: PMID 1150661]
- Myo5a acts causally upstream of or within odontogenesis [direct assay: PMID 14730011]
- Myo5a acts causally upstream of or within long-chain fatty acid biosynthetic process [mutant phenotype: PMID 1150661]
- Myo5a acts causally upstream of or within actin filament-based movement [direct assay: PMID 15007063]
- Myo5a has protein binding; input Nefl [physical interaction: PMID 12403814]
- Myo5a has protein binding; input Mlph [physical interaction: PMID 14730011]
- Myo5a has protein binding; input Prph [physical interaction: PMID 12403814]
- Myo5a has protein binding; input Rab27a [physical interaction: PMID 11266470]
- Myo5a has protein binding; input Gfap [physical interaction: PMID 12403814]
- Myo5a has protein binding; input Trim2 [physical interaction: PMID 11432975]
- Myo5a has protein binding; input Tmem237 [physical interaction: PMID 20375344]
Other statements:
- Myo5a (located in Golgi apparatus) [direct assay: PMID 14724135]
- Myo5a (located in actomyosin) [direct assay: PMID 8188282]
- Myo5a (located in cytoplasm) [direct assay: PMID 9133672]
- Myo5a (located in intermediate filament) [direct assay: PMID 8188282]
- Myo5a (located in melanosome) [direct assay: PMID 11887186]
- Myo5a (located in neuronal cell body) [direct assay: PMID 1996138]
- Myo5a (located in photoreceptor outer segment) [direct assay: PMID 14978221]
- Myo5a (located in secretory granule) [direct assay: PMID 15788565]
- Myo5a (part of myosin complex) [direct assay: PMID 11706052]